NSUN4: pathway-derived functional interactions
Reactome functional interaction network. Organism: Homo sapiens.

NSUN4 is functionally linked, without direction, to [same complex] MTERF4.